Reaction: H2O + Lys-Ala-Arg-Val-Nle-(4-nitrophenylalanine)-Glu-Ala-Nle-NH2 <-> 4-Nitrophenylalanine-Glu-Ala-Nle-NH2 + Lys-Ala-Arg-Val-Nle (SABIO-RK)

Human immunodeficiency virus: HIV-1 retropepsin (EC 3.4.23.16).
  - Lys-Ala-Arg-Val-Nle-(4-nitrophenylalanine)-Glu-Ala-Nle-NH2 + H2O => Lys-Ala-Arg-Val-Nle + 4-Nitrophenylalanine-Glu-Ala-Nle-NH2; rate law Michaelis-Menten; pH 5, 25 °C; concentration(unknown compound) 2e-07 M, kcat 2.67 ± 0.11 s^-1, kcat/Km(Lys-Ala-Arg-Val-Nle-(4-nitrophenylalanine)-Glu-Ala-Nle-NH2) 0.000822 M^-1 s^-1, Km(Lys-Ala-Arg-Val-Nle-(4-nitrophenylalanine)-Glu-Ala-Nle-NH2) 3.3e-05 ± 6e-06 M
  - Lys-Ala-Arg-Val-Nle-(4-nitrophenylalanine)-Glu-Ala-Nle-NH2 + H2O => Lys-Ala-Arg-Val-Nle + 4-Nitrophenylalanine-Glu-Ala-Nle-NH2; rate law Inhibition; pH 5, 25 °C; Ki(Arg-Leu-(r)Phe-Glu-Ala-Nle-NH2) 4.4e-05 ± 1.1e-05 M
Human immunodeficiency virus: HIV-1 retropepsin (EC 3.4.23.16), gag-pol (P03366). Source: Autoprocessing of HIV-1 protease is tightly coupled to protein folding (PMID 10467100).
  - H2O + Lys-Ala-Arg-Val-Nle-(4-nitrophenylalanine)-Glu-Ala-Nle-NH2 => Lys-Ala-Arg-Val-Nle + 4-Nitrophenylalanine-Glu-Ala-Nle-NH2; recombinant; pH 5, 25 °C; kcat/Km(Lys-Ala-Arg-Val-Nle-(4-nitrophenylalanine)-Glu-Ala-Nle-NH2) 0.0135 ± 0.0014 M s^-1, kcat 3.74 ± 0.12 s^-1, Km(Lys-Ala-Arg-Val-Nle-(4-nitrophenylalanine)-Glu-Ala-Nle-NH2) 0.000278 ± 2e-05 M
  - H2O + Lys-Ala-Arg-Val-Nle-(4-nitrophenylalanine)-Glu-Ala-Nle-NH2 => Lys-Ala-Arg-Val-Nle + 4-Nitrophenylalanine-Glu-Ala-Nle-NH2
  - Lys-Ala-Arg-Val-Nle-(4-nitrophenylalanine)-Glu-Ala-Nle-NH2 + H2O => 4-Nitrophenylalanine-Glu-Ala-Nle-NH2 + Lys-Ala-Arg-Val-Nle
  - Lys-Ala-Arg-Val-Nle-(4-nitrophenylalanine)-Glu-Ala-Nle-NH2 + H2O => Lys-Ala-Arg-Val-Nle + 4-Nitrophenylalanine-Glu-Ala-Nle-NH2
  - H2O + Lys-Ala-Arg-Val-Nle-(4-nitrophenylalanine)-Glu-Ala-Nle-NH2 => 4-Nitrophenylalanine-Glu-Ala-Nle-NH2 + Lys-Ala-Arg-Val-Nle; inhibited by Arg-Val-Leu-(r)Phe-Glu-Ala-Nle-NH2; rate law Inhibition; recombinant; pH 5, 25 °C; Ki(Arg-Val-Leu-(r)Phe-Glu-Ala-Nle-NH2) 4e-08 ± 2e-09 M
  - H2O + Lys-Ala-Arg-Val-Nle-(4-nitrophenylalanine)-Glu-Ala-Nle-NH2 => Lys-Ala-Arg-Val-Nle + 4-Nitrophenylalanine-Glu-Ala-Nle-NH2; inhibited by Arg-Val-Leu-(r)Phe-Glu-Ala-Nle-NH2
  - Lys-Ala-Arg-Val-Nle-(4-nitrophenylalanine)-Glu-Ala-Nle-NH2 + H2O => Lys-Ala-Arg-Val-Nle + 4-Nitrophenylalanine-Glu-Ala-Nle-NH2; inhibited by Arg-Val-Leu-(r)Phe-Glu-Ala-Nle-NH2
Human immunodeficiency virus 1: HIV-1 retropepsin (EC 3.4.23.16), gag-pol (P04585). Source: Proteolytic processing of HIV-1 protease precursor, kinetics and mechanism (PMID 10438521).
  - Lys-Ala-Arg-Val-Nle-(4-nitrophenylalanine)-Glu-Ala-Nle-NH2 + H2O => Lys-Ala-Arg-Val-Nle + 4-Nitrophenylalanine-Glu-Ala-Nle-NH2; pH 5, 25 °C; kcat 1.9 ± 0.06 s^-1, Km(Lys-Ala-Arg-Val-Nle-(4-nitrophenylalanine)-Glu-Ala-Nle-NH2) 0.000133 ± 2.4e-05 M, kcat/Km(Lys-Ala-Arg-Val-Nle-(4-nitrophenylalanine)-Glu-Ala-Nle-NH2) 1.46e+05 M^-1 s^-1